tiplaxtinin
Rattus norvegicus, Comparative Toxicogenomics Database, MeSH C488103

Tiplaxtinin results in increased activity of protein:
- Plat (PMID 23378038)

Effects on cell and tissue processes:
- tiplaxtinin results in increased neuron projection extension, in Neurons, Cells, Cultured (PMID 23378038)
- tiplaxtinin results in increased positive regulation of collateral sprouting, in Neurons, Cells, Cultured (PMID 23378038)
